enviPath rule 1-Methylcyclohexene derivative > 1,2-Epoxy-1-Methylcyclohexane derivative: [#6:8]([H])([H])([H])-[#6:1]-1=[#6:2]([H])-[#6:7]([H])([H])-[#6:6]-[#6:5]([H])([H])-[#6:4]-1>>[#6:8]([H])([H])([H])[C:1]12[#6:4]-[#6:5]([H])([H])-[#6:6]-[#6:7]([H])([H])-[#6:2]([H])1-[#8]2

[#6:8]([H])([H])([H])-[#6:1]-1=[#6:2]([H])-[#6:7]([H])([H])-[#6:6]-[#6:5]([H])([H])-[#6:4]-1
[#6:8]([H])([H])([H])[C:1]12[#6:4]-[#6:5]([H])([H])-[#6:6]-[#6:7]([H])([H])-[#6:2]([H])1-[#8]2